The Polystyrene-Malic Acid Copolymer Particle (PMACP) Family (TC 8.D.3)
============================================================

Transporter Classification Database family. Class 8: Accessory Factors Involved in Transport; subclass 8.D: .

The Polystyrene-Malic Acid Copolymer Particle/Nanodisc (PMACP) Family

Nanoparticles assembled with poly(styrene-maleic acid) copolymers, identified in the literature as Lipodisq, SMALPs or Native Nanodisc, are routinely used as membrane mimetics to stabilize integral membrane proteins and other structures in their native conformations (Bada Juarez et al. 2019). Transmembrane proteins of varying complexity (up to 8 beta strands or 48 alpha helices) and of a range of molecular weights (from 27 kDa up to 500 kDa) have been incorporated into these particles for structural and functional studies. Related amphipathic polymers have become versatile components of the biochemist's tool kit for the stabilization, extraction and structural characterization of membrane proteins by techniques including cryo-EM and X-ray crystallography (Autzen et al. 2019). These procedures do not require the use of conventional detergents and thus avoids their associated detrimental consequences (Bada Juarez et al. 2019).

Membrane proteins work within asymmetric bilayers of lipid molecules, but associations are lost when detergents dislodge lipids, ligands and subunits. They are often maintained in native nanodiscs formed using styrene maleic acid (SMA) and diisobutylene maleic acid (DIBMA) copolymers. These amphipathic polymers allow extraction of multicomponent complexes of post-translationally modified membrane-bound proteins directly from organ homogenates or membranes from diverse types of cells and organelles (memteins). Overduin et al. 2021 reviewed the structures and mechanisms of transmembrane targets and their interactions with lipids including phosphoinositides (PIs), as resolved using nanodisc systems and methods including cryo-EM and X-ray diffraction (XRD). Therapeutic targets including several G protein-coupled receptors (GPCRs), as well as ion channels and transporters that are driving the development of next-generation native nanodiscs arre considered.